2-amino-6-boronohexanoic acid
Bos taurus, Comparative Toxicogenomics Database, MeSH C121228

Interactions in context:
- 2-amino-6-boronohexanoic acid inhibits the reaction [Glucose results in increased expression of CDKN2A protein] (PMID 29673160)
- 2-amino-6-boronohexanoic acid inhibits the reaction [Glucose results in increased expression of GLB1 protein] (PMID 29673160)

Effects on cell and tissue processes:
- 2-amino-6-boronohexanoic acid results in increased negative regulation of arginase activity, in Retina, Endothelial Cells, Cells, Cultured (PMID 29673160)
- 2-amino-6-boronohexanoic acid inhibits the reaction [Oxygen results in increased positive regulation of apoptotic process], in Retina, Endothelial Cells (PMID 25375125)
- 2-amino-6-boronohexanoic acid inhibits the reaction [Glucose results in increased positive regulation of p38MAPK cascade], in Retina, Endothelial Cells, Cells, Cultured (PMID 29673160)
- 2-amino-6-boronohexanoic acid inhibits the reaction [Glucose results in increased stress-induced premature senescence], in Retina, Endothelial Cells, Cells, Cultured (PMID 29673160)
